Pathway figure: The NFKB pathway by viruses
Paper: Hostile takeovers: viral appropriation of the NF-kB pathway. John Hiscott, et al. J Clin Invest. 2001 Jan 15;107(2):143-151. PMC199181, Figure 3
Automatic matches of the figure's words to Homo sapiens gene names (unchecked): TNF, TRADD, TRAF2

Caption: Modulation of the NF-κB pathway by viruses. Mechanisms of activation of the NF-κB pathway by HTLV-1–Tax protein include direct association of Tax and IKK-γ or latent NF-κB/IκBα complexes. EBV LMP1–mediated signaling results in the recruitment of TRADD, which interacts with TRAF2 and RIP kinase to activate NF-κB. TRAF2 potentially activates NIK and MEKK1, which phosphorylate and activate the IKK complex. Other mechanisms of activation of the NF-κB pathway by viruses include direct activation of MEKK1 and PKC by HBx protein from HBV, persistent degradation of IκBα by SV, ER overload by influenza and adenovirus, and generation of reactive oxygen intermediates by influenza virus. NF-κB activation is inhibited at either the IKK activation step by E1A of adenovirus or at the IκBα degradation step by MV and HCV core C protein. Lines in green with a + indicate activation of NF-κB, while lines in red with a – indicate inhibition of NF-κB.
